CD28 signaling events
CD28 co-signaling in the adaptive immune response. Pavel Riha, et al. Self Nonself. 2010 Jul-Sep;1(3):231-240. PMC3047785, F5

CD28 signaling events. CD28 associates with several intracellular signaling proteins (). PI3K generates D-3 lipids, which consequently recruit PDK1. PDK1 can activate PKB/AKT, PKC-θ and S6K by phosphorylation, while PKB phosphorylates numerous proteins, like BAD, mTOR and GSK3. Further, PI3K interacts with SNX9, which in turn interacts with WASP and thus can regulate actin cytoskeleton (not depicted). Similarly, another CD28 binding partner, Grb2 can bind SOS, an activator of GTPase Ras, and another guanine nucleotide exchange factor Vav1. Once activated by tyrosine phosphorylation, Vav1 activates Rac and cdc42 leading to an activation of JNK, p38 (not depicted) and actin cytoskeleton remodelling. Grb-2 binding to the YMNM motif and Vav1 is important in the activation of the NFκB pathway. Similarly, FLNa binding to the PPAYP motif is needed for activation of the NFκB pathway and can regulate actin cytoskeleton. The role of CD28 interaction with Lck and Itk and its consequences remain to be elucidated in more detail (not depicted). BAD, Bcl-2-antagonist of cell death; cdc42, cell-division cycle 42; FLNa, filamin-A; FOXO, forkhead transcription factor O; Grb2, growth-factor receptor-bound protein; GSK, glycogen synthase kinase 3; IKK, IκB kinase; Lck, lymphocyte-specific protein tyrosine kinase; mTOR, mammalian target of rapamycin; PDK1, phosphoinositide-dependent kinase 1; PI3K, phosphatidylinositol 3-kinase; PKB, protein kinase B; PKC-θ, protein kinase C u; Rac1, Ras-related C3 botulinum toxin substrate 1; Ras, p21/Rat sarcoma; S6K, S6 kinase.

Automatic matches of the figure's words to Homo sapiens gene names (unchecked): CD28, PDK1, MTOR, LCK, BAD, GRB2, RAC1, VAV1, CDC42, FLNA
